Possible Homo sapiens genes, matched automatically to the figure's text: MKNK2, NISCH, MMP2, RARG, WAS, RARA, MMP11, STS, PPIA, AN, FURIN, CSK, MATK, PTPRA, POR, GHS, STK16, ACE2, CNR2
Possible Mus musculus genes, matched automatically to the figure's text: Mknk2, Nisch, Mmp2, Rarg, Was, Rara, Mt2, am, Mmp11, Sts, Ppia, Furin, Csk, Matk, Ptpra, Por, Stk16, Ace2, Cnr2

Caption: PPI network diagram of targets of WFEA against lung adenocarcinoma.
Paper: The ethyl acetate extract of Wenxia Changfu Formula inhibits the carcinogenesis of lung adenocarcinoma by regulating PI3K-AKT signaling pathway. Lei Wang, et al. Sci Rep. 2023;13:4715. PMC10033682, F3
Pathway figure: Ethyl acetate extract of Wenxia Changfu Formula inhibits the carcinogenesis of lung adenocarcinoma by regulating PI3K-AKT signaling pathway
